Organism: Zymomonas mobilis subsp. mobilis (strain ATCC 31821 / ZM4 / CP4)

Sub-pathway: S-adenosyl-L-methionine from L-methionine
Step 1 of 1: S-adenosylmethionine synthase, gene metK (ZMO0273), UniProt Q5NQV7, EC 2.5.1.6
  L-methionine + ATP + H2O = S-adenosyl-L-methionine + phosphate + diphosphate [RHEA:21080]
  Cofactors: Mg(2+), K(+)
  Location: Cytoplasm
  Function: Catalyzes the formation of S-adenosylmethionine (AdoMet) from methionine and ATP. The overall synthetic reaction is composed of two sequential steps, AdoMet formation and the subsequent tripolyphosphate hydrolysis which occurs prior to release of AdoMet from the enzyme.
  Evidence for the pathway: by sequence model

Pathway: S-adenosyl-L-methionine biosynthesis (amino-acid biosynthesis) in Zymomonas mobilis subsp. mobilis (strain ATCC 31821 / ZM4 / CP4).
